Curated chemical-gene interactions, Comparative Toxicogenomics Database
Organism: Sparus aurata

The compound results in increased expression of mRNA:
- LPL, NR3C1, PCK2, PPARA, PPARB, PPARG (PMID 26382854)

Interactions in context:
- [nonylphenol co-treated with the compound] results in decreased expression of LIPE mRNA (PMID 28208108)
- [nonylphenol co-treated with the compound] results in increased expression of LPL mRNA (PMID 28208108)
- [bisphenol A co-treated with the compound co-treated with nonylphenol] results in decreased expression of PEPCK1 mRNA (PMID 28208108)
- [bisphenol A co-treated with the compound] results in decreased expression of PEPCK1 mRNA (PMID 28208108)
- [nonylphenol co-treated with the compound] results in decreased expression of PEPCK1 mRNA (PMID 28208108)
- [nonylphenol co-treated with the compound] results in increased expression of PPARG mRNA (PMID 28208108)

Effects on cell and tissue processes:
- [bisphenol A co-treated with the compound co-treated with nonylphenol] results in increased lipid biosynthetic process, in Liver (PMID 28208108)
- [bisphenol A co-treated with the compound] results in increased lipid biosynthetic process, in Liver (PMID 28208108)
- [nonylphenol co-treated with the compound] results in increased lipid biosynthetic process, in Liver (PMID 28208108)

Compound: 4-tert-octylphenol (MeSH C105260)
